Organism: Homo sapiens

Regulation collected from pathway and interaction resources:
AR (Androgen receptor) regulates transcription of [this gene product] [HTRIdb; PMID 20610535]

Intercellular roles and location: cell surface, extracellular, intracellular, plasma membrane, plasma membrane transmembrane, receptor, transmembrane

Target: GPR61
Identifier: Q9BZJ8
Protein name: G protein-coupled receptor 61